Tslp: innate immunity interactions
Curated in InnateDB. Organism: Mus musculus.

- Complex of 3 interactors (physical association). cross-linking study, pre-B-lymphocyte cell line, PMID 10974032
- Complex of 3 interactors (physical association). protein cross-linking with a bifunctional reagent, pre-B cell, pre-B-lymphocyte cell line, PMID 10974032; protein cross-linking with a bifunctional reagent, epithelial cell, embryonic kidney cell line, PMID 10881176; anti tag coimmunoprecipitation, epithelial cell, embryonic kidney cell line, PMID 10881176
- Complex of 3 interactors (physical association). saturation binding, pro-B cell, peripheral blood, PMID 10974032; protein cross-linking with a bifunctional reagent, pre-B cell, pre-B-lymphocyte cell line, PMID 10974032; protein cross-linking with a bifunctional reagent, epithelial cell, embryonic kidney cell line, PMID 10881176